BRE2 (SGD:S000004005)
Organism: Saccharomyces cerevisiae S288C
Type: Gene Ontology causal activity model

Annotated activities:
- BRE2 acts in subtelomeric heterochromatin formation [mutant phenotype: PMID 11805083]
- BRE2 acts in telomere maintenance [mutant phenotype: PMID 11742990]
Other statements:
- BRE2 (contributes to histone H3K4 methyltransferase activity) [mutant phenotype: PMID 11752412]
- BRE2 (part of Set1C/COMPASS complex) [physical interaction: PMID 11752412]